# hsa-miR-5096

Organism: Homo sapiens
Source: miRTarBase
Content: experimentally tested microRNA to target interactions; genes are those of the organism named

Weak evidence from HITS-CLIP, PMID 19536157 (18):
ZCCHC24, ZNF669, TMEM81, TEX9, SEC31B, CLMN, CHSY1, FGD4, KCNQ5, PALS2, HOPX, TRAPPC6B, SLC7A5, SEC24A, MYLK3, CLDND1, ZFAND4, YTHDF3

Weak evidence from HITS-CLIP, PMID 21572407 (1):
- LILRB1 (leukocyte immunoglobulin like receptor B1)

Weak evidence from HITS-CLIP, PMID 23313552 (15):
- ABHD18 (abhydrolase domain containing 18)
- AKAP6 (A-kinase anchoring protein 6)
- CACNG8 (calcium voltage-gated channel auxiliary subunit gamma 8)
- CCDC90B (coiled-coil domain containing 90B)
- FKBP14 (FKBP prolyl isomerase 14)
- HEATR5A (HEAT repeat containing 5A)
- IYD (iodotyrosine deiodinase)
- KHSRP (KH-type splicing regulatory protein)
- LARS1 (leucyl-tRNA synthetase 1)
- MAP4K2 (mitogen-activated protein kinase kinase kinase kinase 2)
- ORMDL2 (ORMDL sphingolipid biosynthesis regulator 2)
- TNRC6B (trinucleotide repeat containing adaptor 6B)
- TRAT1 (T cell receptor associated transmembrane adaptor 1)
- TYRO3 (TYRO3 protein tyrosine kinase)
- ZNF70 (zinc finger protein 70)

Weak evidence from HITS-CLIP, PMID 23706177 (1):
TRMT9B

Weak evidence from HITS-CLIP, PMID 23824327 (144):
- ABCC12 (ATP binding cassette subfamily C member 12)
- ADAMTS4 (ADAM metallopeptidase with thrombospondin type 1 motif 4)
- ADCYAP1R1 (ADCYAP receptor type I)
- ANKRD44 (ankyrin repeat domain 44)
- API5 (apoptosis inhibitor 5)
- ARK2C (arkadia (RNF111) C-terminal like ring finger ubiquitin ligase 2C)
- ART4 (ADP-ribosyltransferase 4 (inactive) (Dombrock blood group))
- ATP1A2 (ATPase Na+/K+ transporting subunit alpha 2)
- ATP5MC1 (ATP synthase membrane subunit c locus 1)
- ATXN3 (ataxin 3)
- BACE2 (beta-secretase 2)
- BORCS7 (BLOC-1 related complex subunit 7)
- C2orf68 (chromosome 2 open reading frame 68)
- C6orf132 (chromosome 6 open reading frame 132)
- C6orf89 (chromosome 6 open reading frame 89)
- CCS (copper chaperone for superoxide dismutase)
- CDC73 (cell division cycle 73)
- CDKL1 (cyclin dependent kinase like 1)
- CILP2 (cartilage intermediate layer protein 2)
- CLIC5 (CLIC family member 5)
- CLN8 (CLN8 transmembrane ER and ERGIC protein)
- CLSPN (claspin)
- COX19 (cytochrome c oxidase assembly factor COX19)
- CSRP1 (cysteine and glycine rich protein 1)
- CTCFL (CCCTC-binding factor like)
- CXCR2 (C-X-C motif chemokine receptor 2)
- CYCS (cytochrome c, somatic)
- CYP2W1 (cytochrome P450 family 2 subfamily W member 1)
- DCTN5 (dynactin subunit 5)
- DENND6A (DENN domain containing 6A)
- DPP8 (dipeptidyl peptidase 8)
- DSE (dermatan sulfate epimerase)
- FAHD1 (FAH domain containing oxaloacetate decarboxylase 1)
- FAM199X (family with sequence similarity 199, X-linked)
- FAM89A (family with sequence similarity 89 member A)
- FNIP1 (folliculin interacting protein 1)
- FOXF2 (forkhead box F2)
- FPR1 (formyl peptide receptor 1)
- GAN (gigaxonin)
- GDE1 (glycerophosphodiester phosphodiesterase 1)
- GMEB1 (glucocorticoid modulatory element binding protein 1)
- GNA14 (G protein subunit alpha 14)
- GNE (glucosamine (UDP-N-acetyl)-2-epimerase/N-acetylmannosamine kinase)
- GPKOW (G-patch domain and KOW motifs)
- GPR156 (G protein-coupled receptor 156)
- GSR (glutathione-disulfide reductase)
- GTF2H3 (general transcription factor IIH subunit 3)
- GUCA1B (guanylate cyclase activator 1B)
- HARBI1 (harbinger transposase derived 1)
- HNRNPR (heterogeneous nuclear ribonucleoprotein R)
- ICA1L (islet cell autoantigen 1 like)
- IFNAR1 (interferon alpha and beta receptor subunit 1)
- IGFBP5 (insulin like growth factor binding protein 5)
- IKZF2 (IKAROS family zinc finger 2)
- IL6R (interleukin 6 receptor)
- IPO9 (importin 9)
- KIAA0586 (KIAA0586)
- KIF1B (kinesin family member 1B)
- KIR3DX1 (killer cell immunoglobulin like receptor, three Ig domains X1 (pseudogene))
- KLHL27 (kelch like family member 27)
- KREMEN1 (kringle containing transmembrane protein 1)
- LILRB2 (leukocyte immunoglobulin like receptor B2)
- LIPG (lipase G, endothelial type)
- LYPLA1 (lysophospholipase 1)
- LZIC (leucine zipper and CTNNBIP1 domain containing)
- MACC1 (MET transcriptional regulator MACC1)
- MAVS (mitochondrial antiviral signaling protein)
- MEAF6 (MYST/Esa1 associated factor 6)
- MFSD6 (major facilitator superfamily domain containing 6)
- MICA (MHC class I polypeptide-related sequence A)
- MINDY1 (MINDY lysine 48 deubiquitinase 1)
- MINDY2 (MINDY lysine 48 deubiquitinase 2)
- MIOX (myo-inositol oxygenase)
- MRPS18C (mitochondrial ribosomal protein S18C)
- MSRB3 (methionine sulfoxide reductase B3)
- MYOZ2 (myozenin 2)
- NGDN (neuroguidin)
- NTMT1 (N-terminal Xaa-Pro-Lys N-methyltransferase 1)
- OMA1 (OMA1 zinc metallopeptidase)
- PCDH19 (protocadherin 19)
- PDF (peptide deformylase, mitochondrial)
- PGBD4 (piggyBac transposable element derived 4)
- PHF20 (PHD finger protein 20)
- PLIN3 (perilipin 3)
- POLR3A (RNA polymerase III subunit A)
- POU3F2 (POU class 3 homeobox 2)
- PPDPF (pancreatic progenitor cell differentiation and proliferation factor)
- PRRC2B (proline rich coiled-coil 2B)
- PTPRT (protein tyrosine phosphatase receptor type T)
- PURB (purine rich element binding protein B)
- RAP2A (RAP2A, member of RAS oncogene family)
- RBM33 (RNA binding motif protein 33)
- RNF19B (ring finger protein 19B)
- RPAP2 (RNA polymerase II associated protein 2)
- RPS6KA5 (ribosomal protein S6 kinase A5)
- RRP36 (ribosomal RNA processing 36)
- RSBN1L (round spermatid basic protein 1 like)
- RUNX1 (RUNX family transcription factor 1)
- SAP30 (Sin3A associated protein 30)
- SATB2 (SATB homeobox 2)
- SERPINA3 (serpin family A member 3)
- SF3A1 (splicing factor 3a subunit 1)
- SH3BP2 (SH3 domain binding protein 2)
- SH3PXD2A (SH3 and PX domains 2A)
- SHPK (sedoheptulokinase)
- SLC35G3 (solute carrier family 35 member G3)
- SLC38A1 (solute carrier family 38 member 1)
- SLC6A17 (solute carrier family 6 member 17)
- SMCR8 (SMCR8-C9orf72 complex subunit)
- SNX9 (sorting nexin 9)
- SPIB (Spi-B transcription factor)
- SPPL3 (signal peptide peptidase like 3)
- SRSF2 (serine and arginine rich splicing factor 2)
- STRBP (spermatid perinuclear RNA binding protein)
- STXBP2 (syntaxin binding protein 2)
- STYK1 (STY kinase 1)
- TAOK1 (TAO kinase 1)
- THUMPD3 (THUMP domain 3 tRNA guanosine methyltransferase)
- TMEM192 (transmembrane protein 192)
- TSPAN14 (tetraspanin 14)
- TTPAL (alpha tocopherol transfer protein like)
- UEVLD (UEV and lactate/malate dehyrogenase domains)
- UGCG (UDP-glucose ceramide glucosyltransferase)
- UQCRB (ubiquinol-cytochrome c reductase binding protein)
- UTP6 (UTP6 small subunit processome component)
- VHL (von Hippel-Lindau tumor suppressor)
- VSIG10 (V-set and immunoglobulin domain containing 10)
- WDPCP (WD repeat containing planar cell polarity effector)
- YIPF4 (Yip1 domain family member 4)
- ZIC4 (Zic family zinc finger 4)
- ZMYM1 (zinc finger MYM-type containing 1)
- ZNF101 (zinc finger protein 101)
- ZNF175 (zinc finger protein 175)
- ZNF207 (zinc finger protein 207)
- ZNF283 (zinc finger protein 283)
- ZNF326 (zinc finger protein 326)
- ZNF384 (zinc finger protein 384)
- ZNF398 (zinc finger protein 398)
- ZNF445 (zinc finger protein 445)
- ZNF677 (zinc finger protein 677)
- ZNF708 (zinc finger protein 708)
- ZNF793 (zinc finger protein 793)
- ZNF813 (zinc finger protein 813)
- ZYG11B (zyg-11 family member B, cell cycle regulator)

Weak evidence from HITS-CLIP, PMID 24906430 (1):
- CADPS (calcium dependent secretion activator)

Weak evidence from HITS-CLIP, PMID 27418678 (6):
C19orf47 ARGFX JAKMIP2 PTPN14 ATAD3C CALCOCO2

Weak evidence from PAR-CLIP, PMID 20371350 (10):
- AOC3 (amine oxidase copper containing 3)
- FAM114A1 (family with sequence similarity 114 member A1)
- LIMA1 (LIM domain and actin binding 1)
- SPRING1 (SREBF pathway regulator in golgi 1)
- TMED4 (transmembrane p24 trafficking protein 4)
- XKR4 (XK related 4)
- ZBTB18 (zinc finger and BTB domain containing 18)
- ZNF268 (zinc finger protein 268)
- ZNF616 (zinc finger protein 616)
- ZRANB3 (zinc finger RANBP2-type containing 3)

Weak evidence from PAR-CLIP, PMID 21572407 (7):
TNFAIP3, PM20D2, HACD4, ZNF417, CGAS, PCYT1A, CLPP

Weak evidence from PAR-CLIP, PMID 22012620 (15):
- TFEC (transcription factor EC)
- TADA2A (transcriptional adaptor 2A)
- CMBL (carboxymethylenebutenolidase homolog)
- PHTF2 (putative homeodomain transcription factor 2)
- RNF222 (ring finger protein 222)
- WT1 (WT1 transcription factor)
- PLEKHG2 (pleckstrin homology and RhoGEF domain containing G2)
- RRAD (RRAD, Ras related glycolysis inhibitor and calcium channel regulator)
- SKP1 (S-phase kinase associated protein 1)
- TMF1 (TATA element modulatory factor 1)
- IFRD1 (interferon related developmental regulator 1)
- PIGM (phosphatidylinositol glycan anchor biosynthesis class M)
- SLC35H1 (solute carrier family 35 member H1)
- MTFR1L (mitochondrial fission regulator 1 like)
- DNAJC21 (DnaJ heat shock protein family (Hsp40) member C21)

Weak evidence from PAR-CLIP, PMID 22100165 (1):
TRIML2

Weak evidence from PAR-CLIP, PMID 22291592 (1):
ALDOA

Weak evidence from PAR-CLIP, PMID 23446348 (62):
RTF1 DDX19B PHAX RBM4B ZNF584 ALG1 CEP19 ZMIZ2 GMPS UBA2 SRSF10 MANEAL TRMO LRRC58 WASL RAB3B SHISA9 RDH11 ATP8B1 ORAI2 PNRC2 DNASE2 ZKSCAN4 IFT38 DIPK2B
LMOD3 NAA50 TRIM72 SLC4A1 CHAF1B GLA PHC3 NPFFR1 MSRB1 PTGR2 FGB SYNPO2L CRK TRMT10B DMXL1 SAMD8 AGTPBP1 PNPLA3 HOXB3 TMEM154 NUDT3 ZNF8 OTUD6A QSOX1 SHROOM4
THAP1 GSTK1 TRAF3IP2 SSC5D TRPV2 FBXL13 CSNK1E ABCA6 GPN2 PGPEP1 DBT DEGS1

Weak evidence from PAR-CLIP, PMID 23592263 (9):
- TNPO1 (transportin 1)
- HAT1 (histone acetyltransferase 1)
- TCIM (transcriptional and immune response regulator)
- LONRF1 (LON peptidase N-terminal domain and ring finger 1)
- ZNF460 (zinc finger protein 460)
- FOXN3 (forkhead box N3)
- DDAH1 (dimethylarginine dimethylaminohydrolase 1)
- SDHD (succinate dehydrogenase complex subunit D)
- NECAP1 (NECAP endocytosis associated 1)

Weak evidence from PAR-CLIP, PMID 24398324 (2):
- THBS1 (thrombospondin 1)
- TNRC6A (trinucleotide repeat containing adaptor 6A)

Weak evidence from PAR-CLIP, PMID 26701625 (3):
GRK2 KCTD5 ZBTB37

Weak evidence from PAR-CLIP, PMID 27292025 (6):
FOXA2 ZNF747 TCAIM ZNF18 ARSL DYNLL2
